Construction of an Escherichia coli cell factory to synthesize taxadien-5Alpha-ol, the key precursor of anti-cancer drug paclitaxel
Construction of an Escherichia coli cell factory to synthesize taxadien-5α-ol, the key precursor of anti-cancer drug paclitaxel. Qing-Yang Wu, et al. Bioresour Bioprocess. 2022 Dec;9(1):82. PMC10992617, F3

Schematic diagram of the biosynthesis of oxygenated taxanes with a heterologous MVA pathway. mvaE: acetoacetyl-CoA thiolase/HMG-CoA reductase gene; mvaS: HMG-CoA synthase gene; erg12: mevalonate kinase; erg8: phosphomevalonate kinase; erg19: mevalonate pyrophosphate decarboxylase; idi: IPP:DMAPP isomerase; GGPPS: geranylgeranyl pyrophosphate synthase; TS: taxadiene synthase; T5αOH-CPR: the fusion protein of taxadiene-5α-hydroxylase and Taxus-derived cytochrome P450 reductase; OCT: 5(12)-oxa-3(11)-cyclotaxane; iso-OCT: 5(13)-oxa-3(11)-cyclotaxane
